KIF2A: pathway-derived functional interactions
Reactome functional interaction network. Organism: Homo sapiens.

- KIF2A is acted on by [activation, catalysis, same complex, shared input] PLK1.
- KIF2A is acted on by [catalysis] CCNB1, CCNB2, CDK1, ESPL1.
- KIF2A is functionally linked, without direction, to [same complex, same reaction, shared input] CDC42, DIAPH2.
- KIF2A is functionally linked, without direction, to [same complex, shared input] ACTR10, ACTR1A, AHCTF1, ARCN1, AURKB, B9D2, BIRC5, BUB1, BUB1B, BUB3, CAPZA1, CAPZA2, CAPZA3, CAPZB, CDC20, CDCA5, CDCA8, CENPA, CENPC, CENPE, CENPF, CENPH, CENPI, CENPK, CENPL, CENPM, CENPN, CENPO, CENPP, CENPQ, CENPS, CENPT, CENPU, CKAP5, CLASP1, CLASP2, CLIP1, COPA, COPB1, COPB2, COPE, COPG1, COPG2, COPZ1, COPZ2, DCTN1, DCTN2, DCTN3, DCTN4, DCTN5, DCTN6, DSN1, DYNC1H1, DYNC1I1, DYNC1I2, DYNC1LI1, DYNC1LI2, DYNLL1, DYNLL2, EML4, ERCC6L, INCENP, ITGB3BP, KDELR1, KDELR2, KDELR3, KIF18A, KIF2B, KIF2C, KNL1, KNTC1, MAD1L1, MAD2L1, MAPRE1, MIS12, NDC80, NDE1, NDEL1, NSL1, NUDC, NUF2, NUP107, NUP133, NUP160, NUP37, NUP43, NUP85, NUP98, PAFAH1B1, PDS5A, PDS5B, PMF1, PPP1CC, RAB1B, RAD21, RANBP2, RANGAP1, RCC2, RPS27, SEC13, SEC22B, SEH1L, SGO1, SGO2, SKA1, SKA2, SMC1A, SMC3, SPC24, SPC25, SPDL1, STAG1, STAG2, SURF4, TAOK1, TMED10, TMED2, TMED3, TMED7, TMED9, WAPL, XPO1, ZW10, ZWILCH, ZWINT.
- KIF2A is functionally linked, without direction, to [shared input] ACTR1B, BNIP1, HLA-DPA1, HLA-DPB1, HLA-DQA1, HLA-DQA2, HLA-DQB1, HLA-DQB2, HLA-DRA, HLA-DRB1, HLA-DRB3, HLA-DRB4, HLA-DRB5, NBAS, OSBPL1A, RAB7A, RILP, RINT1, SPTBN2, STX18, USE1.